PMID:25546423 mouse
GO-CAM causal activity model. Organism: Mus musculus.
Gene products: Adam17, Foxn1, Gata3, Hey1, Hey2, Krt14, Lef1, Rhbdf2

Activities:
1. activity of Rhbdf2 [mutant phenotype: PMID 25546423]
   part of: hair cell differentiation (occurs in hair shaft) [PMID 25546423]
2. activity of Rhbdf2 [mutant phenotype: PMID 25546423]
   part of: hair cell differentiation (occurs in hair inner root sheath) [PMID 25546423]
3. activity of Rhbdf2 [mutant phenotype: PMID 25546423]
   part of: hair cell differentiation (occurs in hair follicle) [PMID 25546423]
4. activity of Rhbdf2 [mutant phenotype: PMID 25546423]
   part of: gene expression (input Lef1; input Hey2; input Foxn1; input Gata3; input Hey1) [PMID 25546423]
5. activity of Rhbdf2 [mutant phenotype: PMID 25546423]
   part of: positive regulation of Notch signaling pathway [PMID 25546423]
6. activity of Rhbdf2 [mutant phenotype: PMID 25546423]
   part of: hair follicle cell proliferation (occurs in hair follicle matrix region) [PMID 25546423]
7. activity of Rhbdf2 [mutant phenotype: PMID 25546423]
   part of: protein maturation (input Adam17) [PMID 25546423]
8. activity of Krt14 [direct assay: PMID 25546423]
   occurs in: hair outer root sheath [PMID 25546423]
9. activity of Rhbdf2 [mutant phenotype: PMID 25546423]
   part of: hair follicle morphogenesis [PMID 25546423]